Target: TINCR
Organism: Homo sapiens
Identifier: A0A2R8Y7D0
Protein name: Ubiquitin domain-containing protein TINCR

Regulation collected from pathway and interaction resources:
- hsa-miR-761 targets the mRNA of TINCR [miRTarBase; PMID 33654432]

Intercellular roles and location: intracellular